Analysis of the Involvement of Different Ceramide Variants in the Response to Hydroxyurea Stress in Baker's Yeast
Analysis of the Involvement of Different Ceramide Variants in the Response to Hydroxyurea Stress in Baker's Yeast. Po-Wei Chen, et al. PLoS One. 2016;11(1):e0146839. PMC4718512, Fig 1

Yellow boxes indicate key sphingolipids and fatty acyl CoAs (FACs) included in our model. Two circles, DHCs and PHCs, represent distinct species of dihydroceramide and phytoceramide, respectively. The reversibility of reactions is indicated by thick, double-headed arrows, which are accompanied by thin unidirectional arrows and the names of the catalyzing enzymes. Details specifically associated with ceramides are given in . The overall pathway shown here is a simplification of sphingolipid metabolism, which we have discussed and modeled elsewhere in great detail [, ].

Possible Homo sapiens genes, matched automatically to the figure's text: GLI3, SBK1
